OptFlux repository model iTO977: Glyoxalate and dicarboxylate metabolism
Organism: Saccharomyces cerevisiae S288C
3 reactions and 3 genes.

1. Hydroxyacylglutathione hydrolase, mitochondrial (GLO4), EC 3.1.2.6
   (R)-S-lactoylglutathione_C13H21N3O8S => (R)-lactate_C3H6O3 + glutathione_C10H17N3O6S  (mitochondrion)
   Genes: GLO4 [YOR040W]

2. Lactoylglutathione lyase (GLO1), EC 4.4.1.5
   glutathione_C10H17N3O6S + methylglyoxal_C3H4O2 <=> (R)-S-lactoylglutathione_C13H21N3O8S  (cytoplasm)
   Genes: GLO1 [YML004C]

3. Hydroxyacylglutathione hydrolase, cytoplasmic isozyme (GLO2), EC 3.1.2.6
   (R)-S-lactoylglutathione_C13H21N3O8S => glutathione_C10H17N3O6S + (R)-lactate_C3H6O3  (cytoplasm)
   Genes: GLO2 [YDR272W]

Genes: GLO4, GLO1, GLO2